MNXR198214: H2NTPEPIM-RXN.c

Reaction: 7,8-Dihydroneopterin 3'-triphosphate = dihydromonapterin-triphosphate
Mass and charge balanced.
Compounds:
- 7,8-Dihydroneopterin 3'-triphosphate (MNXM1369356; seedM:cpd02978), C9H13N5O13P3, charge -3, SMILES NC1=NC(=O)C2=C(NCC(C(=O)[C@H](O)COP(=O)([O-])OP(=O)([O-])OP(=O)([O-])O)N2)N1
- dihydromonapterin-triphosphate (MNXM1371935; seedM:cpd15443), C9H13N5O13P3, charge -3, SMILES NC1=NC(=O)C2=C(NCC(C(=O)[C@@H](O)COP(=O)([O-])OP(=O)([O-])OP(=O)([O-])O)N2)N1
EC numbers: 5.-.-.-; 5.1.99.7 (dihydroneopterin triphosphate 2'-epimerase)

The same reaction in each source database:
- ModelSEED rxn08341 (H2NTPEPIM-RXN.c; dihydroneopterin triphosphate 2'-epimerase): 7,8-Dihydroneopterin 3'-triphosphate = dihydromonapterin-triphosphate
